EC 2.4.1.13: sucrose synthase (BRENDA) (part 1 of 11)
Synonyms: CaSUS1, CaSUS2, CsSUS3, glucosyltransferase, uridine diphosphoglucose-fructose, LjSUS3, Msus1, MtSucS1, mtSUS, PsnSuSy2, RSuS3, SBSS1, SBSS2, SH1, StSUS4, sucrose synthase, sucrose synthase 1, sucrose synthase 2, sucrose synthase 3, sucrose synthase 4, sucrose synthetase, sucrose-UDP glucosyltransferase, sucrose-uridine diphosphate glucosyltransferase, Sus, SUS-SH1, SUS1, SUS2, SUS3, sus4, SUS5, SUS6, SuSy, SuSy1, SuSy2, SuSyAc, SuSyDa, SuSyI, SuSyII, SuSyMr, SuSyNe, SuSyTm, UDP-D-Glc:D-Fru 2-alpha-glucosyltransferase, UDP-glucose-fructose glucosyltransferase, UDP-glucose:D-fructose 2-alpha-D-glucosyltransferase, uridine diphosphoglucose-fructose glucosyltransferase
KEGG pathways: Biosynthesis of secondary metabolites; Starch and sucrose metabolism
MetaCyc pathways: sucrose biosynthesis I (from photosynthesis); sucrose biosynthesis II; sucrose biosynthesis III; sucrose degradation II (sucrose synthase)
BRENDA pathways: non-pathway related

Protein:
- Triticum aestivum, Oryza sativa, Zea mays, Helianthus tuberosus, Vigna radiata var. radiata, Ipomoea batatas, Pisum sativum, Beta vulgaris, Vicia faba, Daucus carota, Solanum tuberosum, Saccharum sp., Hordeum vulgare, Nicotiana tabacum, Coffea arabica, Malus domestica, Gossypium hirsutum, Lotus japonicus, Medicago truncatula, Anabaena sp., Citrus x paradisi, Vigna angularis, Solanum lycopersicum, Populus alba x Populus grandidentata, Cucumis sativus, Arabidopsis thaliana, Thermosynechococcus vestitus, Populus simonii x Populus nigra, Acidithiobacillus caldus, Manihot esculenta, Nitrosomonas europaea, Prunus persica, Pyrus pyrifolia, Solanum chmielewskii, Vigna radiata, Glycyrrhiza uralensis, Fragaria x ananassa, Plantago ovata, Micractinium conductrix [Anand 1986, Elling 1993, Wöstemeyer 1981, Wolosiuk 1971, Nomura 1973, Delmer 1972, Murata 1971, Su 1978, Tsai 1974, Wolosiuk 1974, Elling 1995, Dejardin 1997, Pavlinova 2002, Weber 1996, Sebkova 1995, Roemer 2003, Kladnik 2004, Schäfer 2004a, Römer 2004, Etxeberria 2003, Baroja-Fernandez 2003, Hardin 2004, Matic 2004, Sakalo 2004, Geromel 2006]
- further papers [Zhou 2006, Haagenson 2006, Coleman 2006, Duncan 2006, Hardin 2006, Klotz 2006, Sturm 1999, Klotz 2008, Duncan 2007, Horst 2007, Baier 2007, Persia 2008, Curatti 2008, Abid 2009, Yarnes 2009, Baroja-Fernandez 2009, Fujii 2010, Shi 2008, Coleman 2009, Hu 2009, Cai 2011, Almagro 2012, Figueroa 2013, Li 2013, Wei 2015]
- further papers [Lemmerer 2016, Schmoelzer 2016, Schmoelzer 2017, Zhang 2019, Verma 2018, Daloso 2016, Zhao 2017, Bansal 2018, Chen 2023]
- 2 genotypes ICPL 84023 and ICP 301 tolerant to waterlogging stress, and 2 genotypes ICP 7035 and Pusa 207 susceptible to waterlogging stress; Cajanus cajan [Kumutha 2008]
- 3 isoforms; Pisum sativum, Oryza sativa [Barratt 2001, Huang 1998]
- 4 isozymes; Oryza sativa [Yen 1994]
- Jemalong A17; Medicago truncatula [Wienkoop 2008]
- L. Moench; Sorghum bicolor [Sivasudha 2007]
- L. cv. Alcedo; Triticum aestivum [Albrecht 2003]
- L. cv. Desiree; Solanum tuberosum [Bologa 2003]
- Merr cv. Williams; Glycine max [Morell 1985]
- Mill, cv. UC82B, two isoforms; Solanum lycopersicum [Anguenot 1999]
- Mill., cv. UC82B; Solanum lycopersicum [Anguenot 2006]
- Mokara Yellow; Arachnis hookeriana x Ascocenda Madame Kenny [Li 2004]
- Sona, a small-seeded desi cultivar, and Kaniva, a large-seeded kabuli cultivar; Cicer arietinum [Kumar 2009, Turner 2009]
- almond; Prunus dulcis [Hawker 1976]
- bamboo; Leleba oldhami [Yang 1977]
- banana; Musa acuminata [Yang 1980]
- carnation; Dianthus caryophyllus [Hawker 1976]
- cucumber, isoforms SSI, SSII; Cucumis sativus [Gross 1982]
- cultivar BY535 with a high starch content and culitvar JM20 with a low starch content; Triticum aestivum [Dai 2010]
- cultivar Baker 296; Ricinus communis [Fedosejevs 2018]
- cultivar MR219; Oryza sativa [Berahim 2019]
- cultivar Nipponbare; Oryza sativa [Fan 2019]
- cultivar Qinmei; Actinidia deliciosa [Chen 2017]
- cv. Truzhenik; Pisum sativum [Bruskova 2009, Nikitin 2010]
- ecotype Columbia; Arabidopsis thaliana [Fallahi 2008]
- field or faba bean, cv. Maris Bead; Vicia faba [Ross 1992]
- gene MtSucS1; Medicago truncatula [Baier 2010]
- gladiolus; Gladiolus sp. [Hawker 1976]
- green alga; Chlorella vulgaris, Tetradesmus obliquus [Duran 1977]
- hybrid B27xB14; Zea mays [Doehlert 1987]
- hybrid variety Beta 6225; Beta vulgaris [Fugate 2019]
- inbred B73 or Pioneer 3183; Zea mays [Qiu 2007]
- inbred line B73Ht; Zea mays [Subbaiah 2006]
- inbred line M01-3; Cucumis melo [Wen 2010]
- kangaroo paw; Anigozanthos manglesii [Hawker 1976]
- maize, isozymes SS1, SS2, sh1/sh1- (Black Mexican Sweet) or sh1bz1-m4-genotype; Zea mays [Echt 1985]
- morning-glory; Ipomoea nil [Hisajima 1981]
- mung bean, recombinant enzyme; Vigna radiata [Nakai 1997]
- pea; Pisum sativum [Sung 1977]
- peach; Prunus persica [Moriguchi 1988]
- potato, var. Norium no. 1; Solanum tuberosum [Murata 1972]
- quaking aspen; Populus tremuloides [Graham 1978]
- rice, var. Nihonbare; Oryza sativa [Murata 1972]
- soy bean, cv. Prize; Glycine max [Thummler 1987]
- strain PCC 7119, two isoforms; Anabaena sp. [Porchia 1999]
- sturt pea; Swainsona formosa [Hawker 1976]
- sugar beet; Beta vulgaris [Avigad 1966]
- sugarcane; Saccharum officinarum [Patil 1972]
- two cultivars, cv. Shanyou 63 and Liangyoupeijiu, Peiai 64S/93-11, an indica/indica F1 hybrid; Oryza sativa [Tang 2009]
- var. Coker 315; Gossypium hirsutum [Ruan 2008]
- var. N19; Saccharum sp. [Schäfer 2004b]
- var. Rehder var. culta Rehder cv. Hosui, isoforms SS I, SS II; Pyrus pyrifolia [Tanase 2000]
- var. minor cv. Fribo; Vicia faba [Sturm 1999]
- var. nectarina, cv. Zao Hong Yan; Prunus persica [Wang 2009]
- var. pendula and var. carelica; Betula pendula [Galibina 2015]
- variety N19; Saccharum officinarum [Schafer 2005]
- wheat, cv. San Augustin INTA; Triticum aestivum [Larsen 1986]
- wild-type lines ICCV 96029 and ICCV 96030; Cicer arietinum [Kaur 2009]
- Acaty_c1477 (A0A059ZV61); Acidithiobacillus caldus, Acidithiobacillus caldus ATCC 51756 [Diricks 2015, Gutmann 2017, Trobo-Maseda 2020, Diricks 2017, Kulmer 2017]
- CitSUSA (Q9SLY2); Citrus unshiu [Abid 2009]
- Dacet_2944 (D4H6M0); Denitrovibrio acetiphilus, Denitrovibrio acetiphilus DSM 12809 [Diricks 2015]
- LOC107901030 (G1FNX7) (isoform SusC); Gossypium hirsutum [Brill 2011]
- LOC123448679 (C6H0M2), Ss4 (F8SM21), SS1 (P31922) (LOC123448679 (C6H0M2): isoform SS3; Ss4 (F8SM21): isoform SS4; SS1 (P31922): isoform SS1); Hordeum vulgare [Barrero-Sicilia 2011]
- MROS_1314 (I7A3T6); Melioribacter roseus, Melioribacter roseus JCM 17771 [Diricks 2015]
- O49845; Daucus carota [Abid 2009]
- P10691 (sus1; gene sus1); Solanum tuberosum [Sauerzapfe 2008]
- P49037; Solanum lycopersicum [Abid 2009]
- P49037 (tomato); Solanum lycopersicum [MacGregor 2002]
- Q84T18; Solanum tuberosum [Abid 2009]
- Q9XGB7; Gossypium hirsutum [Abid 2009]
- SBSS2 (Q6SJP5), Q94G60 (SBSS2 (Q6SJP5): SBSS2); Beta vulgaris [Klotz 2003]
- SS (P13708); Glycine max [Abid 2009, Pei 2020, Schmoelzer 2016, Gutmann 2017, Pei 2019, Kulmer 2017]
- SS (P13708) (recombinant enzyme); Glycine max [Zhang 1999]
- SS1 (Q01390) (Populus alba overexpressing a S11E mutant form of Vigna radiata SuSy, the mutation causes a decrease in Km-value for sucrose by a factor of 7); Vigna radiata [Konishi 2004]
- ss2 (Q820M5); Nitrosomonas europaea, Nitrosomonas europaea ATCC 19718 [Diricks 2015]
- ss2 (Q820M5) (gene ss2); Nitrosomonas europaea [Wu 2015]
- SUCS (P31926); Vicia faba [Abid 2009, Polit 2012]
- sus (K9K7W3); Cucumis sativus, Cucumis sativus Guonong No. 25 [Wang 2014]
- SUS1 (P31924) (isoform SUS1); Oryza sativa Japonica Group [Huang 2025]
- SUS1 (P31924) (sucrose synthase 1); Oryza sativa [Abid 2009]
- SUS1 (P31925); Saccharum officinarum [Verma 2011]
- SUS1 (P49040) (isoform SUS1); Arabidopsis thaliana [Zheng 2011]
- SUS1 (P49040), SUS2 (Q00917) (ecotype Columbia-0; SUS1 (P49040): ecotype Columbia-0; SUS2 (Q00917): ecotype Columbia-0); Arabidopsis thaliana [Yao 2020]

References:
[Avigad 1966] Avigad, G.; Milner, Y. UDP-Glucose:fructose transglucosylase from suger beet roots (1966), Methods Enzymol., 8, 341-345.
[Moriguchi 1988] Moriguchi, T.; Yamaki, S. Purification and characterization of sucrose synthase from peach (Prunus persica) fruit (1988), Plant Cell Physiol., 29, 1361-1366.
[Anand 1986] Anand, S.; Singh, R. Sucrose synthase from immature wheat grains (1986), J. Plant Sci. Res., 2, 1-10.
[Larsen 1986] Larsen, A.E.; Salerno, G.L.; Pontis, G. Sucrose synthase from wheat leaves. Comparison with the wheat germ enzyme (1986), Physiol. Plant., 67, 37-42.
[Hisajima 1981] Hisajima, S.; Ito, T. Purification and properties of sucrose synthetase from morning glory callus cells (1981), Biol. Plant., 23, 356-364.
[Yang 1980] Yang, C.L.; Su, J.C. Quarternary structure of sucrose synthetase from banana fruits (1980), J. Chin. Biochem. Soc., 9, 100-101.
[Sung 1977] Sung, H.Y.; Su, J.C. Sucrose synthetase. II. Sucrose synthetase isozymes of pea seedlings - purification and general properties (1977), J. Chin. Biochem. Soc., 6, 22-37.
[Yang 1977] Yang, C.L.; Su, J.C. Kinetic mechanism of sucrose synthetase from the shoot of bamboo Leleba oldhami (1977), Proc. Natl. Sci. Counc. Part 2 (Taiwan), 10, 271-284.
[Duran 1977] Duran, W.R.; Pontis, H.G. Sucrose metabolism in green algae. I. The presence of sucrose synthetase and sucrose phosphate synthetase (1977), Mol. Cell. Biochem., 16, 149-152.
[Patil 1972] Patil, B.A.; Joshi, G.V. Effect of magnesium(2+) and manganese(2+) ions on sucrose synthetase in sugarcane leaves (1972), Proc. Indian Natl. Sci. Acad. Part B, 38, 50-54.
[Elling 1993] Elling, L.; Kula, M.R. Purification of sucrose synthase from rice and its protein-chemical characterization (1993), J. Biotechnol., 29, 277-286.
[Wöstemeyer 1981] Wöstemeyer, J.; Behrens, U.; Merckelbach, A.; Muller, M.; Starlinger, P. Translation of Zea mays endosperm sucrose-synthase mRNA in vitro (1981), Eur. J. Biochem., 114, 39-44.
[Wolosiuk 1971] Wolosiuk, R.W.; Pontis, H.G. Evidence of the existence of two isoforms of sucrose synthetase (1971), FEBS Lett., 16, 237-240.
[Nomura 1973] Nomura, T.; Akazawa, T. Enzymic mechanism of starch stynthesis in ripening rice grains. VII. Purification and enzymic properties of sucrose synthetase (1973), Arch. Biochem. Biophys., 156, 644-652.
[Delmer 1972] Delmer, D.P. The purification and properties of sucrose synthetase from etiolated Phaseolus aureus seedlings (1972), J. Biol. Chem., 247, 3822-3828.
[Murata 1972] Murata, T. Sucrose synthetase of rice grains and potato tubers (1972), Agric. Biol. Chem., 36, 1815-1818.
[Murata 1971] Murata, T. Sucrose synthetase of sweet potato roots (1971), Agric. Biol. Chem., 35, 1441-1448.
[Su 1978] Su, J.C.; Preiss, J. Purification and properties of sucrose synthase from maize (1978), Plant Physiol., 61, 389-393.
[Morell 1985] Morell, M.; Copeland, L. Sucrose synthase of soybean nodules (1985), Plant Physiol., 78, 149-154.
[Echt 1985] Echt, C.S.; Chourey, P.S. A comparison of two sucrose synthetase isozymes from normal and shrunken-1 maize (1985), Plant Physiol., 79, 530-536.
[Graham 1978] Graham, L.L.; Johnson, M.A. Sucrose synthetase from triploid quaking aspen callus (1978), Phytochemistry, 17, 1231-1233.
[Gross 1982] Gross, K.C.; Pharr, D.M. Cucumber fruit sucrose synthetase isozymes (1982), Phytochemistry, 21, 1241-1244.
[Thummler 1987] Thummler, F.; Verma, D.P.S. Nodulin-100 of soybean is the subunit of sucrose synthase regulated by the availability of free heme in nodules (1987), J. Biol. Chem., 262, 14730-14736.
[Ross 1992] Ross, H.A.; Davies, H.V. Purification and characterization of sucrose synthase from the cotyledons of Vicia faba L. (1992), Plant Physiol., 100, 1008-1013.
[Doehlert 1987] Doehlert, D.C. Substrate inhibition of maize endosperm sucrose synthase by fructose and its interaction with glucose inhibition (1987), Plant Sci., 52, 153-157.
[Tsai 1974] Tsai, C.Y. Sucrose-UDP glucosyltransferase of Zea mays endosperm (1974), Phytochemistry, 13, 885-891.
[Hawker 1976] Hawker, J.S.; Walker, R.R.; Ruffner, H.P. Invertase and sucrose synthase in flowers (1976), Phytochemistry, 15, 1441-1443.
[Wolosiuk 1974] Wolosiuk, R.W.; Pontis, H.G. Studies on sucrose synthetase. Kinetic mechanism (1974), Arch. Biochem. Biophys., 165, 140-145.
[Barratt 2001] Barratt, D.H.; Barber, L.; Kruger, N.J.; Smith, A.M.; Wang, T.L.; Martin, C. Multiple, distinct isoforms of sucrose synthase in pea (2001), Plant Physiol., 127, 655-664.
[Elling 1995] Elling, L.; Kula, M.R. Characterization of sucrose synthase from rice grains for the enzymic synthesis of UDP and TDP glucose (1995), Enzyme Microb. Technol., 17, 929-934.
[Porchia 1999] Porchia, A.C.; Curatti, L.; Salerno, G.L. Sucrose metabolism in cyanobacteria: sucrose synthase from Anabaena sp. strain PCC 7119 is remarkably different from the plant enzymes with respect to substrate affinity and amino-terminal sequence (1999), Planta, 210, 34-40.
[Tanase 2000] Tanase, K.; Yamaki, S. Purification and characterization of two sucrose synthase isoforms from Japanese pear fruit (2000), Plant Cell Physiol., 41, 408-414.
[Dejardin 1997] Dejardin, A.; Rochat, C.; Maugenest, S.; Boutin, J.P. Purification, characterization, and physiological role of sucrose synthase in the pea seed coat (Pisum sativum) (1997), Planta, 201, 128-137.
[MacGregor 2002] MacGregor, E.A. Possible structure and active site residues of starch, glycogen, and sucrose synthases (2002), J. Protein Chem., 21, 297-306.
[Pavlinova 2002] Pavlinova, O.A.; Balakhontsev, E.N.; Prasolova, M.F.; Turkina, M.V. Sucrose-phosphate synthase, sucrose synthase, and invertase in sugar beet leaves (2002), Russ. J. Plant Physiol., 49, 68-73.
[Weber 1996] Weber, H.; Buchner, P.; Borisjuk, L.; Wobus, U. Sucrose metabolism during cotyledon development of Vicia faba l. is controlled by the concerted action of both sucrose-phosphate synthase and sucrose synthase: Expression patterns, metabolic regulation and implications for seed development (1996), Plant J., 9, 841-850.
[Nakai 1997] Nakai, T.; Tonouchi, N.; Tsuchida, T.; Mori, H.; Sakai, F.; Hayashi, T. Expression and characterization of sucrose synthase from mung bean seedlings in Escherichia coli (1997), Biosci. Biotechnol. Biochem., 61, 1500-1503.
[Sebkova 1995] Sebkova, V.; Unger, C.; Hardegger, M.; Sturm, A. Biochemical, physiological, and molecular characterization of sucrose synthase from Daucus carota (1995), Plant Physiol., 108, 75-83.
[Anguenot 1999] Anguenot, R.; Yelle, S.; Nguyen-Quoc, B. Purification of tomato sucrose synthase phosphorylated isoforms by Fe(III)-immobilized metal affinity chromatography (1999), Arch. Biochem. Biophys., 365, 163-169.
[Zhang 1999] Zhang, X.Q.; Lund, A.A.; Sarath, G.; Cerny, R.L.; Roberts, D.M.; Chollet, R. Soybean nodule sucrose synthase (nodulin-100): further analysis of its phosphorylation using recombinant and authentic root-nodule enzymes (1999), Arch. Biochem. Biophys., 371, 70-82.
[Huang 1998] Huang, D.Y.; Wang, A.Y. Purification and characterization of sucrose synthase isozymes from etiolated rice seedlings (1998), Biochem. Mol. Biol. Int., 46, 107-113.
[Yen 1994] Yen, S.F.; Su, J.C.; Sung, H.Y. Purification and characterization of rice sucrose synthase isozymes (1994), Biochem. Mol. Biol. Int., 34, 613-620.
[Roemer 2003] Roemer, U.; Rupprath, C.; Elling, L. The donor substrate spectrum of recombinant sucrose synthase 1 from potato for the synthesis of sucrose analogs (2003), Adv. Synth. Catal., 345, 684-686.
[Kladnik 2004] Kladnik, A.; Vilhar, B.; Chourey, P.S.; Dermastia, M. Sucrose synthase isozyme SUS1 in the maize root cap is preferentially localized in the endopolyploid outer cells (2004), Can. J. Bot., 82, 96-103.
[Schäfer 2004a] Schäfer, W.E.; Rohwer, J.M.; Botha, F.C. A kinetic study of sugarcane sucrose synthase (2004), Eur. J. Biochem., 271, 3971-3977.
[Römer 2004] Römer, U.; Schrader, H.; Gunther, N.; Nettelstroth, N.; Frommer, W.B.; Elling, L. Expression, purification and characterization of recombinant sucrose synthase 1 from Solanum tuberosum L. for carbohydrate engineering (2004), J. Biotechnol., 107, 135-149.
[Etxeberria 2003] Etxeberria, E.; Gonzalez, P. Evidence for a tonoplast-associated form of sucrose synthase and its potential involvement in sucrose mobilization from the vacuole (2003), J. Exp. Bot., 54, 1407-1414.
[Li 2004] Li, C.R.; Zhang, X.B.; Huang, C.H.; Hew, C.S. Cloning, characterization and tissue specific expression of a sucrose synthase gene from tropical epiphytic CAM orchid Mokara Yellow (2004), J. Plant Physiol., 161, 87-94.
[Schafer 2005] Schafer, W.E.; Rohwer, J.M.; Botha, F.C. Partial purification and characterisation of sucrose synthase in sugarcane (2005), J. Plant Physiol., 162, 11-20.
[Schäfer 2004b] Schäfer, W.E.; Rohwer, J.M.; Botha, F.C. Protein-level expression and localization of sucrose synthase in the sugarcane culm (2004), Physiol. Plant., 121, 187-195.
[Baroja-Fernandez 2003] Baroja-Fernandez, E.; Munoz, F.J.; Saikusa, T.; Rodriguez-Lopez, M.; Akazawa, T.; Pozueta-Romero, J. Sucrose synthase catalyzes the de novo production of ADPglucose linked to starch biosynthesis in heterotrophic tissues of plants (2003), Plant Cell Physiol., 44, 500-509.
[Bologa 2003] Bologa, K.L.; Fernie, A.R.; Leisse, A.; Loureiro, M.E.; Geigenberger, P. A bypass of sucrose synthase leads to low internal oxygen and impaired metabolic performance in growing potato tubers (2003), Plant Physiol., 132, 2058-2072.
[Konishi 2004] Konishi, T.; Ohmiya, Y.; Hayashi, T. Evidence that sucrose loaded into the phloem of a poplar leaf is used directly by sucrose synthase associated with various beta-glucan synthases in the stem (2004), Plant Physiol., 134, 1146-1152.
[Klotz 2003] Klotz, K.L.; Finger, F.L.; Shelver, W.L. Characterization of two sucrose synthase isoforms in sugar beet root (2003), Plant Physiol. Biochem., 41, 107-115.
[Hardin 2004] Hardin, S.C.; Huber, S.C. Proteasome activity and the post-translational control of sucrose synthase stability in maize leaves (2004), Plant Physiol. Biochem., 42, 197-208.
[Matic 2004] Matic, S.; Akerlund, H.E.; Everitt, E.; Widell, S. Sucrose synthase isoforms in cultured tobacco cells (2004), Plant Physiol. Biochem., 42, 299-306.
[Albrecht 2003] Albrecht, G.; Mustroph, A. Localization of sucrose synthase in wheat roots: increased in situ activity of sucrose synthase correlates with cell wall thickening by cellulose deposition under hypoxia (2003), Planta, 217, 252-260.
[Sakalo 2004] Sakalo, V.D.; Kurchii, V.M. Hormonal control of sucrose phosphate synthase and sucrose synthase in sugar beet (2004), Russ. J. Plant Physiol., 51, 183-188.
[Subbaiah 2006] Subbaiah, C.C.; Palaniappan, A.; Duncan, K.; Rhoads, D.M.; Huber, S.C.; Sachs, M.M. Mitochondrial localization and putative signaling function of sucrose synthase in maize (2006), J. Biol. Chem., 281, 15625-15635.
[Geromel 2006] Geromel, C.; Ferreira, L.P.; Guerreiro, S.M.; Cavalari, A.A.; Pot, D.; Pereira, L.F.; Leroy, T.; Vieira, L.G.; Mazzafera, P.; Marraccini, P. Biochemical and genomic analysis of sucrose metabolism during coffee (Coffea arabica) fruit development (2006), J. Exp. Bot., 57, 3243-3258.
[Zhou 2006] Zhou, R.; Cheng, L.; Dandekar, A.M. Down-regulation of sorbitol dehydrogenase and up-regulation of sucrose synthase in shoot tips of the transgenic apple trees with decreased sorbitol synthesis (2006), J. Exp. Bot., 57, 3647-3657.
[Haagenson 2006] Haagenson, D.M.; Klotz, K.L.; McGrath, J.M. Sugarbeet sucrose synthase genes differ in organ-specific and developmental expression (2006), J. Plant Physiol., 163, 102-106.
[Coleman 2006] Coleman, H.D.; Ellis, D.D.; Gilbert, M.; Mansfield, S.D. Up-regulation of sucrose synthase and UDP-glucose pyrophosphorylase impacts plant growth and metabolism (2006), Plant Biotechnol. J., 4, 87-101.
[Duncan 2006] Duncan, K.A.; Hardin, S.C.; Huber, S.C. The three maize sucrose synthase isoforms differ in distribution, localization, and phosphorylation (2006), Plant Cell Physiol., 47, 959-971.
[Hardin 2006] Hardin, S.C.; Duncan, K.A.; Huber, S.C. Determination of structural requirements and probable regulatory effectors for membrane association of maize sucrose synthase 1 (2006), Plant Physiol., 141, 1106-1119.
[Anguenot 2006] Anguenot, R.; Nguyen-Quoc, B.; Yelle, S.; Michaud, D. Protein phosphorylation and membrane association of sucrose synthase in developing tomato fruit (2006), Plant Physiol. Biochem., 44, 294-300.
[Klotz 2006] Klotz, K.L.; Finger, F.L.; Anderson, M.D. Wounding increases glycolytic but not soluble sucrolytic activities in stored sugarbeet root (2006), Postharvest Biol. Technol., 41, 48-55.
[Sturm 1999] Sturm, A.; Tang, G.Q. The sucrose-cleaving enzymes of plants are crucial for development, growth and carbon partitioning (1999), Trends Plant Sci., 4, 401-407.
[Sivasudha 2007] Sivasudha, T.; Kumar, P.A. Sequence analysis of cereal sucrose synthase genes and isolation of sorghum sucrose synthase gene fragment (2007), Afr. J. Biotechnol., 6, 2386-2392.
[Fallahi 2008] Fallahi, H.; Scofield, G.N.; Badger, M.R.; Chow, W.S.; Furbank, R.T.; Ruan, Y.L. Localization of sucrose synthase in developing seed and siliques of Arabidopsis thaliana reveals diverse roles for SUS during development (2008), J. Exp. Bot., 59, 3283-3295.
[Wienkoop 2008] Wienkoop, S.; Larrainzar, E.; Glinski, M.; Gonzalez, E.M.; Arrese-Igor, C.; Weckwerth, W. Absolute quantification of Medicago truncatula sucrose synthase isoforms and N-metabolism enzymes in symbiotic root nodules and the detection of novel nodule phosphoproteins by mass spectrometry (2008), J. Exp. Bot., 59, 3307-3315.
[Klotz 2008] Klotz, K.L.; Haagenson, D.M. Wounding, anoxia and cold induce sugarbeet sucrose synthase transcriptional changes that are unrelated to protein expression and activity (2008), J. Plant Physiol., 165, 423-434.
[Duncan 2007] Duncan, K.A.; Huber, S.C. Sucrose synthase oligomerization and F-actin association are regulated by sucrose concentration and phosphorylation (2007), Plant Cell Physiol., 48, 1612-1623.
[Qiu 2007] Qiu, Q.S.; Hardin, S.C.; Mace, J.; Brutnell, T.P.; Huber, S.C. Light and metabolic signals control the selective degradation of sucrose synthase in maize leaves during deetiolation (2007), Plant Physiol., 144, 468-478.
[Horst 2007] Horst, I.; Welham, T.; Kelly, S.; Kaneko, T.; Sato, S.; Tabata, S.; Parniske, M.; Wang, T.L. TILLING mutants of Lotus japonicus reveal that nitrogen assimilation and fixation can occur in the absence of nodule-enhanced sucrose synthase (2007), Plant Physiol., 144, 806-820.
[Baier 2007] Baier, M.C.; Barsch, A.; Kuester, H.; Hohnjec, N. Antisense repression of the Medicago truncatula nodule-enhanced sucrose synthase leads to a handicapped nitrogen fixation mirrored by specific alterations in the symbiotic transcriptome and metabolome (2007), Plant Physiol., 145, 1600-1618.
[Persia 2008] Persia, D.; Cai, G.; Del Casino, C.; Faleri, C.; Willemse, M.T.; Cresti, M. Sucrose synthase is associated with the cell wall of tobacco pollen tubes (2008), Plant Physiol., 147, 1603-1618.
[Curatti 2008] Curatti, L.; Giarrocco, L.E.; Cumino, A.C.; Salerno, G.L. Sucrose synthase is involved in the conversion of sucrose to polysaccharides in filamentous nitrogen-fixing cyanobacteria (2008), Planta, 228, 617-625.
[Kumar 2009] Kumar, A.; Turner, N. Growth and sucrose synthase activity of developing chickpea (Cicer arietinum L.) seeds under field conditions (2009), Aust. J. Crop Sci., 3, 20-27.
[Turner 2009] Turner, N.; Furbank, R.; Berger, J.; Gremigni, P.; Abbo, S.; Leport, L. Seed size is associated with sucrose synthase activity in developing cotyledons of chickpea (2009), Crop Sci., 49, 621-627.
[Sauerzapfe 2008] Sauerzapfe, B.; Engels, L.; Elling, L. Broadening the biocatalytic properties of recombinant sucrose synthase 1 from potato (Solanum tuberosum L.) by expression in Escherichia coli and Saccharomyces cerevisiae (2008), Enzyme Microb. Technol., 43, 289-296.
[Ruan 2008] Ruan, Y.; Llewellyn, D.; Liu, Q.; Xu, S.; Wu, L.; Wang, L.; Furbank, R. Expression of sucrose synthase in the developing endosperm is essential for early seed development in cotton (2008), Funct. Plant Biol., 35, 382-393.
[Abid 2009] Abid, G.; Silue, S.; Muhovski, Y.; Jacquemin, J.M.; Toussaint, A.; Baudoin, J.P. Role of myo-inositol phosphate synthase and sucrose synthase genes in plant seed development (2009), Gene, 439, 1-10.
[Kaur 2009] Kaur, S.; Gupta, A.; Kaur, N.; Sandhu, J.; Gupta, S. Antioxidative enzymes and sucrose synthase contribute to cold stress tolerance in chickpea (2009), J. Agron. Crop Sci., 195, 393-397.
[Tang 2009] Tang, T.; Xie, H.; Wang, Y.; Lue, B.; Liang, J. The effect of sucrose and abscisic acid interaction on sucrose synthase and its relationship to grain filling of rice (Oryza sativa L.) (2009), J. Exp. Bot., 60, 2641-2652.
[Yarnes 2009] Yarnes, S.; Sengupta-Gopalan, C. Sucrose synthase levels do not limit or regulate carbon transfer in the arbuscular mycorrhizal symbiosis (2009), J. Plant Interact., 4, 113-117.
[Wen 2010] Wen, X.; Zhang, W.; Feng, Y.; Yu, X. Cloning and characterization of a sucrose synthase-encoding gene from muskmelon (2010), Mol. Biol. Rep., 37, 695-702.
[Baroja-Fernandez 2009] Baroja-Fernandez, E.; Munoz, F.J.; Montero, M.; Etxeberria, E.; Sesma, M.T.; Ovecka, M.; Bahaji, A.; Ezquer, I.; Li, J.; Prat, S.; Pozueta-Romero, J. Enhancing sucrose synthase activity in transgenic potato (Solanum tuberosum L.) tubers results in increased levels of starch, ADPglucose and UDPglucose and total yield (2009), Plant Cell Physiol., 50, 1651-1662.
[Fujii 2010] Fujii, S.; Hayashi, T.; Mizuno, K. Sucrose synthase is an integral component of the cellulose synthesis machinery (2010), Plant Cell Physiol., 51, 294-301.
[Shi 2008] Shi, K.; Fu, L.J.; Dong, D.K.; Zhou, Y.H.; Yu, J.Q. Decreased energy synthesis is partially compensated by a switch to sucrose synthase pathway of sucrose degradation in restricted root of tomato plants (2008), Plant Physiol. Biochem., 46, 1040-1044.
[Baier 2010] Baier, M.C.; Keck, M.; Goedde, V.; Niehaus, K.; Kuester, H.; Hohnjec, N. Knockdown of the symbiotic sucrose synthase MtSucS1 affects arbuscule maturation and maintenance in mycorrhizal roots of Medicago truncatula (2010), Plant Physiol., 152, 1000-1014.
[Kumutha 2008] Kumutha, D.; Sairam, R.; Ezhilmathi, K.; Chinnusamy, V.; Meena, R. Effect of waterlogging on carbohydrate metabolism in pigeon pea (Cajanus cajan L.): Upregulation of sucrose synthase and alcohol dehydrogenase (2008), Plant Sci., 175, 706-716.
[Coleman 2009] Coleman, H.D.; Yan, J.; Mansfield, S.D. Sucrose synthase affects carbon partitioning to increase cellulose production and altered cell wall ultrastructure (2009), Proc. Natl. Acad. Sci. USA, 106, 13118-13123.
[Wang 2009] Wang, X.; Huang, W.; Zhan, J. Effects of low light on phloem ultrastructure and subcellular localization of sucrose synthase in Prunus persica L. var. nectarina Ait. fruit (2009), Russ. J. Plant Physiol., 56, 462-469.
[Bruskova 2009] Bruskova, R.; Nikitin, A.; Satskaya, M.; Izmailov, S. Effect of nitrate on pea sucrose synthase (2009), Russ. J. Plant Physiol., 56, 74-79.
[Nikitin 2010] Nikitin, A.; Bruskova, R.; Andreeva, T.; Izmailov, S. Effect of ammonia on sucrose synthase in pea roots (2010), Russ. J. Plant Physiol., 57, 69-73.
[Dai 2010] Dai, Z. Activities of enzymes involved in starch synthesis in wheat grains differing in starch content (2010), Russ. J. Plant Physiol., 57, 74-78.
[Hu 2009] Hu, L.; Meng, F.; Wang, S.; Sui, X.; Li, W.; Wei, Y.; Sun, J.; Zhang, Z. Changes in carbohydrate levels and their metabolic enzymes in leaves, phloem sap and mesocarp during cucumber (Cucumis sativus L.) fruit development (2009), Sci. Hortic., 121, 131-137.
[Zheng 2011] Zheng, Y.; Anderson, S.; Zhang, Y.; Garavito, R.M. The structure of sucrose synthase-1 from Arabidopsis thaliana and its functional implications (2011), J. Biol. Chem., 286, 36108-36118.
[Polit 2012] Polit, J.T.; Ciereszko, I. Sucrose synthase activity and carbohydrates content in relation to phosphorylation status of Vicia faba root meristems during reactivation from sugar depletion (2012), J. Plant Physiol., 169, 1597-1606.
[Verma 2011] Verma, A.K.; Upadhyay, S.K.; Verma, P.C.; Solomon, S.; Singh, S.B. Functional analysis of sucrose phosphate synthase (SPS) and sucrose synthase (SS) in sugarcane (Saccharum) cultivars (2011), Plant Biol., 13, 325-332.
[Cai 2011] Cai, G.; Faleri, C.; Del Casino, C.; Emons, A.M.; Cresti, M. Distribution of callose synthase, cellulose synthase, and sucrose synthase in tobacco pollen tube is controlled in dissimilar ways by actin filaments and microtubules (2011), Plant Physiol., 155, 1169-1190.
[Brill 2011] Brill, E.; van Thournout, M.; White, R.G.; Llewellyn, D.; Campbell, P.M.; Engelen, S.; Ruan, Y.L.; Arioli, T.; Furbank, R.T. A novel isoform of sucrose synthase is targeted to the cell wall during secondary cell wall synthesis in cotton fiber (2011), Plant Physiol., 157, 40-54.
[Almagro 2012] Almagro, G.; Baroja-Fernandez, E.; Munoz, F.J.; Bahaji, A.; Etxeberria, E.; Li, J.; Montero, M.; Hidalgo, M.; Sesma, M.T.; Pozueta-Romero, J. No evidence for the occurrence of substrate inhibition of Arabidopsis thaliana sucrose synthase-1 (AtSUS1) by fructose and UDP-glucose (2012), Plant Signal. Behav., 7, 799-802.
[Barrero-Sicilia 2011] Barrero-Sicilia, C.; Hernando-Amado, S.; Gonzalez-Melendi, P.; Carbonero, P. Structure, expression profile and subcellular localisation of four different sucrose synthase genes from barley (2011), Planta, 234, 391-403.
[Diricks 2015] Diricks, M.; De Bruyn, F.; Van Daele, P.; Walmagh, M.; Desmet, T. Identification of sucrose synthase in nonphotosynthetic bacteria and characterization of the recombinant enzymes (2015), Appl. Microbiol. Biotechnol., 99, 8465-8474.
[Figueroa 2013] Figueroa, C.; Asencion Diez, M.; Kuhn, M.; McEwen, S.; Salerno, G.; Iglesias, A.; Ballicora, M. The unique nucleotide specificity of the sucrose synthase from Thermosynechococcus elongatus (2013), FEBS Lett., 587, 165-169.
[Wu 2015] Wu, R.; Asencion Diez, M.D.; Figueroa, C.M.; Machtey, M.; Iglesias, A.A.; Ballicora, M.A.; Liu, D. The crystal structure of Nitrosomonas europaea sucrose synthase reveals critical conformational changes and insights into sucrose metabolism in prokaryotes (2015), J. Bacteriol., 197, 2734-2746.
[Wang 2014] Wang, H.; Sui, X.; Guo, J.; Wang, Z.; Cheng, J.; Ma, S.; Li, X.; Zhang, Z. Antisense suppression of cucumber (Cucumis sativus L.) sucrose synthase 3 (CsSUS3) reduces hypoxic stress tolerance (2014), Plant Cell Environ., 37, 795-810.
[Li 2013] Li, J.; Baroja-Fernandez, E.; Bahaji, A.; Munoz, F.J.; Ovecka, M.; Montero, M.; Sesma, M.T.; Alonso-Casajus, N.; Almagro, G.; Sanchez-Lopez, A.M.; Hidalgo, M.; Zamarbide, M.; Pozueta-Romero, J. Enhancing sucrose synthase activity results in increased levels of starch and ADP-glucose in maize (Zea mays L.) seed endosperms (2013), Plant Cell Physiol., 54, 282-294.
[Wei 2015] Wei, Z.; Qu, Z.; Zhang, L.; Zhao, S.; Bi, Z.; Ji, X.; Wang, X.; Wei, H. Overexpression of poplar xylem sucrose synthase in tobacco leads to a thickened cell wall and increased height (2015), PLoS ONE, 10, e0120669.
[Galibina 2015] Galibina, N.; Novitskaya, L.; Krasavina, M.; Moshchenskaya, Y. Activity of sucrose synthase in trunk tissues of Karelian birch during cambial growth (2015), Russ. J. Plant Physiol., 62, 381-389.
[Lemmerer 2016] Lemmerer, M.; Schmölzer, K.; Gutmann, A.; Nidetzky, B. Downstream processing of nucleoside-diphospho-sugars from sucrose synthase reaction mixtures at decreased solvent consumption (2016), Adv. Synth. Catal., 358, 3113-3122 .
[Pei 2020] Pei, J.; Sun, Q.; Gu, N.; Zhao, L.; Fang, X.; Tang, F.; Cao, F. Production of isoorientin and isovitexin from luteolin and apigenin using coupled catalysis of glycosyltransferase and sucrose synthase (2020), Appl. Biochem. Biotechnol., 190, 601-615 .
[Schmoelzer 2016] Schmoelzer, K.; Gutmann, A.; Diricks, M.; Desmet, T.; Nidetzky, B. Sucrose synthase A unique glycosyltransferase for biocatalytic glycosylation process development (2016), Biotechnol. Adv., 34, 88-111 .
[Schmoelzer 2017] Schmoelzer, K.; Lemmerer, M.; Gutmann, A.; Nidetzky, B. Integrated process design for biocatalytic synthesis by a Leloir glycosyltransferase UDP-glucose production with sucrose synthase (2017), Biotechnol. Bioeng., 114, 924-928 .
[Gutmann 2017] Gutmann, A.; Lepak, A.; Diricks, M.; Desmet, T.; Nidetzky, B. Glycosyltransferase cascades for natural product glycosylation Use of plant instead of bacterial sucrose synthases improves the UDP-glucose recycling from sucrose and UDP (2017), Biotechnol. J., 12, 1600557 .
[Pei 2019] Pei, J.; Chen, A.; Zhao, L.; Cao, F.; Li, X.; Xiao, W. Synergistic catalysis of glycosyltransferase and sucrose synthase to produce isoquercitrin through glycosylation of quercetin (2019), Chem. Nat. Compd., 55, 453-457 .
[Fedosejevs 2018] Fedosejevs, E.T.; Feil, R.; Lunn, J.E.; Plaxton, W.C. The signal metabolite trehalose-6-phosphate inhibits the sucrolytic activity of sucrose synthase from developing castor beans (2018), FEBS Lett., 592, 2525-2532 .
[Trobo-Maseda 2020] Trobo-Maseda, L.; H Orrego, A.; Guisan, J.M.; Rocha-Martin, J. Coimmobilization and colocalization of a glycosyltransferase and a sucrose synthase greatly improves the recycling of UDP-glucose Glycosylation of resveratrol 3-O-beta-D-glucoside (2020), Int. J. Biol. Macromol., 157, 510-521 .
[Fan 2019] Fan, C.; Wang, G.; Wang, Y.; Zhang, R.; Wang, Y.; Feng, S.; Luo, K.; Peng, L. Sucrose synthase enhances hull size and grain weight by regulating cell division and starch accumulation in transgenic rice (2019), Int. J. Mol. Sci., 20, 4971 .
[Zhang 2019] Zhang, L.; Gao, Y.; Liu, X.; Guo, F.; Ma, C.; Liang, J.; Feng, X.; Li, C. Mining of sucrose synthases from Glycyrrhiza uralensis and their application in the construction of an efficient UDP-recycling system (2019), J. Agric. Food Chem., 67, 11694-11702 .
[Verma 2018] Verma, E.; Sharma, B.; Singal, H.; Munjal, R. Purification of sucrose synthase from thermotolerant wheat grains and its characterization (2018), J. Environ. Biol., 39, 459-466 .
[Yao 2020] Yao, D.; Gonzales-Vigil, E.; Mansfield, S.D. Arabidopsis sucrose synthase localization indicates a primary role in sucrose translocation in phloem (2020), J. Exp. Bot., 71, 1858-1869 .
[Berahim 2019] Berahim, Z.; Dorairaj, D.; Saud, H.; Ismail, M. Regulation of sucrose synthase and its association with grain filling in spermine-treated rice plant under water deficit (2019), J. Plant Interact., 14, 464-473 .
[Fugate 2019] Fugate, K.K.; Eide, J.D.; Martins, D.N.; Grusak, M.A.; Deckard, E.L.; Finger, F.L. Colocalization of sucrose synthase expression and sucrose storage in the sugarbeet taproot indicates a potential role for sucrose catabolism in sucrose accumulation (2019), J. Plant Physiol., 240, 153016 .
[Daloso 2016] Daloso, D.; Williams, T.; Antunes, W.; Pinheiro, D.; Mueller, C.; Loureiro, M.; Fernie, A. Guard cell-specific upregulation of sucrose synthase 3 reveals that the role of sucrose in stomatal function is primarily energetic (2016), New Phytol., 209, 1470-1483 .
[Zhao 2017] Zhao, C.; Hua, L.; Liu, X.; Li, Y.; Shen, Y.; Guo, J. Sucrose synthase FaSS1 plays an important role in the regulation of strawberry fruit ripening (2017), Plant Growth Regul., 81, 175-181 .
[Chen 2017] Chen, C.; Yuan, Y.; Zhang, C.; Li, H.; Ma, F.; Li, M. Sucrose phloem unloading follows an apoplastic pathway with high sucrose synthase in Actinidia fruit (2017), Plant Sci., 255, 40-50 .
[Bansal 2018] Bansal, R. Cell wall invertase and sucrose synthase regulate sugar metabolism during seed development in isabgol (Plantago ovata Forsk.) (2018), Proc. Natl. Acad. Sci. India: Sect. B Biol. Sci., 88, 73-78 .
[Diricks 2017] Diricks, M.; Gutmann, A.; Debacker, S.; Dewitte, G.; Nidetzky, B.; Desmet, T. Sequence determinants of nucleotide binding in sucrose synthase improving the affinity of a bacterial sucrose synthase for UDP by introducing plant residues (2017), Protein Eng. Des. Sel., 30, 141-148 .
[Kulmer 2017] Kulmer, S.; Gutmann, A.; Lemmerer, M.; Nidetzky, B. Biocatalytic cascade of polyphosphate kinase and sucrose synthase for synthesis of nucleotide-activated derivatives of glucose (2017), Adv. Synth. Catal., 359, 292-301 .
[Chen 2023] Chen, K.; Lin, L.; Ma, R.; Ding, J.; Pan, H.; Tao, Y.; Li, Y.; Jia, H. Identification of sucrose synthase from Micractinium conductrix to favor biocatalytic glycosylation (2023), Front. Microbiol., 14, 1220208.
[Huang 2025] Huang, J.; Xie, B.; Xian, F.; Liu, K.; Yan, Q.; He, Y.; Zhu, L.; Liu, W.; Jiang, Y.; Chen, Y.; Peng, L.; Zhou, Y.; Hu, J. Gibberellin signalling mediates nucleocytoplasmic trafficking of Sucrose Synthase 1 to regulate the drought tolerance in rice (2025), Plant Biotechnol. J., 23, 1909-1926.